gss
Escherichia coli K-12 MG1655, RegulonDB 14.5

Location: 3136663-3138522, reverse strand
Promoter sequences: the transcription start is the capital letter

Genes in order:
1. gss (b2988): fused glutathionylspermidine amidase / glutathionylspermidine synthetase

Transcription units:
- gss, from promoter gssp, start -88 from gss, sequence cagaatgtgaattttttaaccctttgcgccagccgctgcgatgaggtgtatgattagtctGacctctgtccggttaatgtc. Weak evidence.
